impaired, Larval development leads to Increase, Malformations
Key event relationship 3460, AOP-Wiki
Upstream event: impaired, Larval development
Downstream event: Increase, Malformations

Part of:
- DBDPE-induced inhibition of mitochondrial complex Ⅰ leading to population decline via neurotoxicity and metabotoxicity. (AOP 564)